Compound: Sodium nitroprusside dihydrate
KEGG compound C07695

Properties
Formula: C5FeN6O. 2Na. 2H2O
Exact mass: 297.949
Mol weight: 297.9482

Comment
Same as: D00614

Cross-references
CAS: 13755-38-9
PubChem: 9897
ChEBI: 9179
NIKKAJI: J138.834G
